# CLEC2D
Organism: Homo sapiens
Identifier: Q9UHP7
Protein name: C-type lectin domain family 2 member D

Regulation collected from pathway and interaction resources:
KLRB1 (Killer cell lectin-like receptor subfamily B member 1) acts on CLEC2D [CellPhoneDB, HINT, HPRD, LRdb, connectomeDB2020; PMID 24223577, 36028489, 12858173, 14990792]
FOXP3 (Forkhead box protein P3) regulates transcription of CLEC2D [HTRIdb; PMID 20554955]
SP1 (Transcription factor Sp1) induces transcription of CLEC2D [ExTRI, NTNU.Curated; PMID 19127542]
SP7 (Transcription factor Sp7) induces transcription of CLEC2D [ExTRI, NTNU.Curated; PMID 19127542]
Binding partners, no direction known: ERMP1 [HINT, HuRI; PMID 33961781]; KLRC1 [HuRI, IntAct; PMID 32296183]

Intercellular roles and location: adhesion, cell adhesion, cell surface, cell surface ligand, extracellular, intracellular, ligand, plasma membrane, plasma membrane transmembrane, receptor, transmembrane, transmembrane predicted